Organism: Saccharomyces cerevisiae S288C
Source: CYC2008 curated catalogue

Subunits:
1. ACT1
2. ARP4
3. ARP6
4. RVB1
5. RVB2
6. SWC3
7. SWC4
8. SWC5
9. SWC7
10. SWR1
11. VPS71
12. VPS72
13. YAF9

Method: Affinity Capture-Western,Affinity Capture-MS
References: PMID 14690608

Complex: Swr1p complex